Hexachlorocyclohexane
Clarias gariepinus, Comparative Toxicogenomics Database, MeSH D001556

Interactions in context:
- [Hexachlorobenzene co-treated with Hexachlorocyclohexane co-treated with Polychlorinated Biphenyls co-treated with 2,4-dichlorophenol co-treated with 2,4,6-trichlorophenol] results in increased expression of CYP1A protein (PMID 16152969)
